Pathway figure: Dual anti-inflammatory and antifibrotic action of binimetinib in pulmonary fibrosis
Paper: Repurposing the MEK inhibitor binimetinib as a dual anti-inflammatory and antifibrotic agent in pulmonary fibrosis. Yupei Zhang, et al. J Thorac Dis. 2026 Apr 27;18(4). PMC13190064, F6
Text mining of the figure suggests these Homo sapiens genes: SMAD2, SMAD3, SMAD4, ARG1, APOE
Text mining of the figure suggests these Mus musculus genes: Smad2, Smad3, Smad4, ras, Stat1, Stat3, Apoe

Caption: Mechanism of dual anti-inflammatory and antifibrotic action of binimetinib in pulmonary fibrosis. Binimetinib directly targeted the MEK/ERK signaling cascade and concurrently inhibited both the TGF-β/SMAD and TGF-β/non-SMAD pathways in fibroblasts; meanwhile, binimetinib attenuated the overall activation of pulmonary macrophages through inhibition of the JAK/STAT pathway. Created in https://BioRender.com. ECM, extracellular matrix
